MNXR200965: reaction in the MetaNetX namespace

Reaction: a 1-acyl-sn-glycero-3-phosphoethanolamine + a 1,2-diacyl-sn-glycero-3-phosphocholine = a 1-acyl-sn-glycero-3-phosphocholine + a 1,2-diacyl-sn-glycero-3-phosphoethanolamine
Not balanced or not checked.

The same reaction in each source database:
- Rhea 67668: a 1-acyl-sn-glycero-3-phosphocholine + a 1,2-diacyl-sn-glycero-3-phosphoethanolamine = a 1-acyl-sn-glycero-3-phosphoethanolamine + a 1,2-diacyl-sn-glycero-3-phosphocholine
